MPH3 (SGD:S000003921)
GO-CAM causal activity model. Organism: Saccharomyces cerevisiae S288C.

Annotated activities:
- MPH3 has maltose transmembrane transporter activity [sequence similarity: PMID 12210897]
- MPH3 acts in carbohydrate transport [direct assay: PMID 12210897]
Other statements:
- MPH3 (located in cell periphery) [high throughput direct assay: PMID 26928762]
- MPH3 (located in fungal-type vacuole) [high throughput direct assay: PMID 26928762]